Class: enzyme

Ligands:
- compound 11 [PMID: 41150938] (inhibitor, inhibition; pKi 8.1; human; PMID 41150938)
- compound 5a [PMID: 31287314] (inhibitor, inhibition; pKi 7.0; human; PMID 31287314)
- compound 5b  [PMID: 31287314] (inhibitor, inhibition; pKi 6.7; human; PMID 31287314)
- pyrogallol (inhibitor, inhibition; pKi 6.3; human; PMID 21669522)
- salvianolic acid A (inhibitor, inhibition; pKi 5.0; human; PMID 26498393)

Target: carbonic anhydrase 2
Family: Carbonic anhydrases
Genes: human CA2; mouse Ca2; rat Ca2